hsa-miR-3664-5p
Mus musculus, miRTarBase

Content: experimentally tested microRNA to target interactions; genes are those of the organism named

Weak evidence from HITS-CLIP聽, PMID 24038734 (3):
Ehd3 Entpd4 Reep5
